Organism: Homo sapiens
General function: Involved in receptor activity

Associated metabolites
Vasopressin

References
PMID 10756113

Protein: V1-vascular vasopressin receptor AVPR1A (UniProt Q9UH72, HMDBP10830)